MNXR193043: reaction in the MetaNetX namespace

Reaction: succinyl-CoA (MNXM1104774) + beta-D-Glc-(1->3)-beta-D-Glc-(1->6)-beta-D-Glc-(1->6)-beta-D-Glc-(1->4)-6-O-acetyl-beta-D-Glc-(1->4)-beta-D-Glc-(1->3)-alpha-D-Gal-PP-Und (MNXM1132310) = 6-O-succinoyl-beta-D-Glc-(1->3)-beta-D-Glc-(1->6)-beta-D-Glc-(1->6)-beta-D-Glc-(1->4)-6-O-acetyl-beta-D-Glc-(1->4)-beta-D-Glc-(1->3)-alpha-D-Gal-PP-Und (MNXM1132311) + CoA (MNXM727276)
Mass and charge balanced.
Compounds:
- succinyl-CoA (MNXM1104774; chebi:57292), C25H35N7O19P3S, charge -5, SMILES CC(C)(COP(=O)([O-])OP(=O)([O-])OC[C@H]1O[C@@H](N2C=NC3=C2N=CN=C3N)[C@H](O)[C@@H]1OP(=O)([O-])[O-])[C@@H](O)C(=O)NCCC(=O)NCCSC(=O)CCC(=O)[O-]
- beta-D-Glc-(1->3)-beta-D-Glc-(1->6)-beta-D-Glc-(1->6)-beta-D-Glc-(1->4)-6-O-acetyl-beta-D-Glc-(1->4)-beta-D-Glc-(1->3)-alpha-D-Gal-PP-Und (MNXM1132310; metacycM:CPD-23229), C99H162O43P2, charge -2, SMILES C/C=C(/C)CC/C=C(/C)CC/C=C(/C)CC/C=C(/C)CC/C=C(/C)CC/C=C(/C)CC/C=C(/C)CC/C=C(/C)CC/C=C(\C)CC/C=C(\C)CC/C=C(\C)COP(=O)([O-])OP(=O)([O-])O[C@H]1O[C@H](CO)[C@H](O)[C@H](O[C@@H]2O[C@H](CO)[C@@H](O[C@@H]3O[C@H](COC(C)=O)[C@@H](O[C@@H]4O[C@H](CO[C@@H]5O[C@H](CO[C@@H]6O[C@H](CO)[C@@H](O)[C@H](O[C@@H]7O[C@H](CO)[C@@H](O)[C@H](O)[C@H]7O)[C@H]6O)[C@@H](O)[C@H](O)[C@H]5O)[C@@H](O)[C@H](O)[C@H]4O)[C@H](O)[C@H]3O)[C@H](O)[C@H]2O)[C@H]1O
- 6-O-succinoyl-beta-D-Glc-(1->3)-beta-D-Glc-(1->6)-beta-D-Glc-(1->6)-beta-D-Glc-(1->4)-6-O-acetyl-beta-D-Glc-(1->4)-beta-D-Glc-(1->3)-alpha-D-Gal-PP-Und (MNXM1132311; metacycM:CPD-23230), C103H165O46P2, charge -3, SMILES C/C=C(/C)CC/C=C(/C)CC/C=C(/C)CC/C=C(/C)CC/C=C(/C)CC/C=C(/C)CC/C=C(/C)CC/C=C(/C)CC/C=C(\C)CC/C=C(\C)CC/C=C(\C)COP(=O)([O-])OP(=O)([O-])O[C@H]1O[C@H](CO)[C@H](O)[C@H](O[C@@H]2O[C@H](CO)[C@@H](O[C@@H]3O[C@H](COC(C)=O)[C@@H](O[C@@H]4O[C@H](CO[C@@H]5O[C@H](CO[C@@H]6O[C@H](CO)[C@@H](O)[C@H](O[C@@H]7O[C@H](COC(=O)CCC(=O)[O-])[C@@H](O)[C@H](O)[C@H]7O)[C@H]6O)[C@@H](O)[C@H](O)[C@H]5O)[C@@H](O)[C@H](O)[C@H]4O)[C@H](O)[C@H]3O)[C@H](O)[C@H]2O)[C@H]1O
- CoA (MNXM727276; chebi:57287), C21H32N7O16P3S, charge -4, SMILES CC(C)(COP(=O)([O-])OP(=O)([O-])OC[C@H]1O[C@@H](N2C=NC3=C2N=CN=C3N)[C@H](O)[C@@H]1OP(=O)([O-])[O-])[C@@H](O)C(=O)NCCC(=O)NCCS

The same reaction in each source database:
- MetaCyc RXN-21329: beta-D-Glc-(1->3)-beta-D-Glc-(1->6)-beta-D-Glc-(1->6)-beta-D-Glc-(1->4)-6-O-acetyl-beta-D-Glc-(1->4)-beta-D-Glc-(1->3)-alpha-D-Gal-PP-Und + succinyl-CoA => 6-O-succinoyl-beta-D-Glc-(1->3)-beta-D-Glc-(1->6)-beta-D-Glc-(1->6)-beta-D-Glc-(1->4)-6-O-acetyl-beta-D-Glc-(1->4)-beta-D-Glc-(1->3)-alpha-D-Gal-PP-Und + coenzyme A
